Ligand: ins-20
Organism: Caenorhabditis elegans

Receptors in cell-cell communication lists:
- daf-2 (Insulin-like receptor): listed by Armingol 2022; Insulin signaling; secreted; ILP to IGFR; literature supported